A KEGG ortholog group

[Pathways]
Protein export (map03060)

[Functional classification]
KEGG Orthology (KO) > Brite Hierarchies > Protein families: genetic information processing > Membrane trafficking
KEGG Orthology (KO) > Brite Hierarchies > Protein families: signaling and cellular processes > Transporters
Membrane trafficking > Endoplasmic reticulum (ER) - Golgi transport > Retrieval pathways > Golgi to ER traffic proteins (GET)
Transporters > Other transporters > Primary active transporters

This ortholog is GET complex subunit GET2.
KEGG ortholog K22386
Symbol: GET2

[Genes in model organisms]
Saccharomyces cerevisiae (budding yeast): GET2

[Cross-references]
TC: 3.A.21.1

[References]
Vilardi F et al. WRB and CAML are necessary and sufficient to mediate tail-anchored protein targeting to the ER membrane. PLoS One 9:e85033 (2014) PMID:24392163
